Reaction: S-adenosyl-L-homocysteine + 5'-deoxyadenosine + N-acetylphosphinothricyl-L-alanyl-L-leucine + L-methionine + Acceptor = 2 S-adenosyl-L-methionine + N-acetyldemethylphosphinothricyl-L-alanyl-L-leucine + a reduced two electron carrier
Not balanced or not checked.
Compounds:
- S-adenosyl-L-homocysteine (MNXM1102167; chebi:57856), C14H20N6O5S, charge 0, SMILES NC1=NC=NC2=C1N=CN2[C@@H]1O[C@H](CSCC[C@H]([NH3+])C(=O)[O-])[C@@H](O)[C@H]1O
- 5'-deoxyadenosine (MNXM1103313; chebi:17319), C10H13N5O3, charge 0, SMILES C[C@H]1O[C@@H](N2C=NC3=C2N=CN=C3N)[C@H](O)[C@@H]1O
- N-acetylphosphinothricyl-L-alanyl-L-leucine (MNXM164950; metacycM:CPD-18590), C16H28N3O7P, charge -2, SMILES CC(=O)N[C@@H](CCP(C)(=O)[O-])C(=O)N[C@@H](C)C(=O)N[C@@H](CC(C)C)C(=O)[O-]
- L-methionine (MNXM738804; chebi:57844), C5H11NO2S, charge 0, SMILES CSCC[C@H]([NH3+])C(=O)[O-]
- Acceptor (MNXM8975; keggC:C00028)
- S-adenosyl-L-methionine (MNXM1363767; chebi:59789), C15H23N6O5S, charge 1, SMILES C[S+](CC[C@H]([NH3+])C(=O)[O-])C[C@H]1O[C@@H](N2C=NC3=C2N=CN=C3N)[C@H](O)[C@@H]1O
- N-acetyldemethylphosphinothricyl-L-alanyl-L-leucine (MNXM164947; metacycM:CPD-18589), C15H26N3O7P, charge -2, SMILES CC(=O)N[C@@H](CC[PH](=O)[O-])C(=O)N[C@@H](C)C(=O)N[C@@H](CC(C)C)C(=O)[O-]
- a reduced two electron carrier (MNXM36; metacycM:Donor-H2), H4*, charge 0, SMILES [H][*]([H])([H])[H]

The same reaction in each source database:
- MetaCyc: 2 S-adenosyl-L-methionine + N-acetyldemethylphosphinothricyl-L-alanyl-L-leucine + a reduced two electron carrier => N-acetylphosphinothricyl-L-alanyl-L-leucine + 5'-deoxyadenosine + L-methionine + S-adenosyl-L-homocysteine + 2 H+ + an oxidized electron carrier
- ModelSEED: 2 S-Adenosyl-L-methionine + Donor-H2 + N-acetyldemethylphosphinothricyl-L-alanyl-L-leucine = S-Adenosyl-homocysteine + L-Methionine + 2 H+ + 5'-Deoxyadenosine + Acceptor + N-acetylphosphinothricyl-L-alanyl-L-leucine

Names: N-acetyl-demethylphosphinothricin P-methyltransferase
EC numbers: 2.1.1.326 (N-acetyl-demethylphosphinothricin P-methyltransferase)
Source identifiers: MetaCyc RXN-17197, ModelSEED rxn47707
MetaNetX MNXR120737
